EC 1.1.1.162: erythrulose reductase

Reaction catalysed:
- D-threitol + NADP(+) = D-erythrulose + NADPH + H(+)
Other names: D-erythrulose reductase
Comments:
- NAD(+) is also utilized, but more slowly.
Class: Oxidoreductases (EC 1.-.-.-) > Acting on the CH-OH group of donors (EC 1.1.-.-) > With NAD(+) or NADP(+) as acceptor (EC 1.1.1.-)
Rhea reactions: D-threitol + NADP(+) = D-erythrulose + NADPH + H(+) (RHEA:18005)

Swiss-Prot proteins (1 in 1 organisms):
- Gallus gallus (Chicken): DER (Q8JIS3)
